A KEGG ortholog group

Pathways
* MicroRNAs in cancer (map05206)

Functional classification
* KEGG Orthology (KO) > Brite Hierarchies > Protein families: metabolism > Protein phosphatases and associated proteins
* KEGG Orthology (KO) > Brite Hierarchies > Protein families: signaling and cellular processes > Transporters
* Protein phosphatases and associated proteins > Protein serine/threonine phosphatases > Phosphoprotein phosphatases (PPPs) > Protein phosphatase-1 > PP1-interacting proteins (PIPs)
* Transporters > Other transporters > Pores ion channels

This ortholog is apoptosis regulator BCL-W.
KEGG ortholog K02163
Symbol: BCLW

Genes in model organisms
* Homo sapiens (human): BCL2L2
* Mus musculus (house mouse): Bcl2l2
* Rattus norvegicus (rat): Bcl2l2

Cross-references
* TC: 1.A.21.1.5

References
* Su HY et al. Mouse keratinocytes express c98, a novel gene homologous to bcl-2, that is stimulated by insulin-like growth factor 1 and prevents dexamethasone-induced apoptosis. Biochim Biophys Acta 1676:127-37 (2004) doi:10.1016/j.bbaexp.2003.11.006
* Gibson L et al. bcl-w, a novel member of the bcl-2 family, promotes cell survival. Oncogene 13:665-75 (1996) PMID:8761287
